A pathway in Gallus gallus.

Interactions:
- GNA13 leads to ARHGEF1
- ARHGEF1 leads to RHOA
- RHOA leads to RTKN:PKN1:RHPN2:MYBPH:CIT:ROCK1:ROCK2 complex
- RHOA leads to DIAPH1 + PIP4K2A
- RHOA leads to Activated Rho A (with PIK3R2)
- RTKN:PKN1:RHPN2:MYBPH:CIT:ROCK1:ROCK2 complex leads to Contraction & Actin-Myosin Interaction, Focal Adhesion Stress Fiber Contraction (with (PPP1CB, MYL1); dashed line)
- DIAPH1 leads to PFN1 (dashed line)
- PFN1 leads to Actin Polymerization (dashed line)
- Activated Rho A leads to (ARHGDIB, ARHGDIG)
- (ARHGDIB, ARHGDIG) leads to CDC42
- CDC42 leads to TNK2
- CDC42 leads to (WASL, WAS)
- CDC42 leads to IQGAP2:IQGAP1:PIK3CD:PIK3CB:PAK3:MAP3K4:PIK3CA:RPS6KB1 complex
- CIT leads to Cytokinesis (dashed line)
- PIP4K2A leads to Actin Polymerization (dashed line)
- CYFIP1 leads to Membrane Ruffling (dashed line)
- SH3RF1 leads to MAPK10
- MAPK10 leads to Anti-Apoptotic
- ARHGDIG leads to cRac1A
- cRac1A leads to (CYFIP1, SH3RF1, PIP4K2A)
- cRac1A leads to LIMK1 (dashed line)
- cRac1A leads to IQGAP2:IQGAP1:PIK3CD:PIK3CB:PAK3:MAP3K4:PIK3CA:RPS6KB1 complex
- LIMK1 leads to CFL1
- WAS leads to CALM
- CALM leads to Actin Polymerization Filopodia Formation (dashed line)
- PAK3 leads to Stress Fiber Disappearance (dashed line)
- (CFL2, CFL1) inhibits Disassembly of Actin (dashed line)
- IQGAP2 leads to Actin Reorganization Cell-Cell Adhesion

Genes and proteins (33): RTKN, CFL2, RHPN2, RHOA, ARHGEF1, CYFIP1, GNA13, IQGAP2, IQGAP1, PIK3CD, ARHGDIB, PIK3CB, SH3RF1, LIMK1, MYBPH, cRac1A, TNK2, PAK3, PIP4K2A, MAPK10, CALM, WASL, PIK3R2, PPP1CB, MAP3K4, MYL1, CIT, ARHGDIG, ROCK1, PIK3CA, CDC42, RPS6KB1, ROCK2

Pathway name: G13 signaling pathway
Organism: Gallus gallus. WikiPathways WP826.
This pathway was inferred from Homo sapiens pathway WP524 (r95116)] with a 84.0% conversion rate.
Classified as: G protein mediated signaling pathway via Galpha12/Galpha13 family; G protein mediated signaling pathway

The G13 subunit is an alpha unit of heterotrimeric G proteins that regulates cell processes through the use of guanine nucleotide exchange factors. G13 regulates actin cytoskeletal remodeling in cells and is essential for receptor tyrosine kinase-induced migration of fibroblast and endothelial cells.

Source: Wikipedia

References:
- Neves SR et al. (2002) G protein pathways. Science. PMID 12040175